Cell type: Xylem, floral abscission zone
Species: Arabidopsis thaliana
Database: GreenCells
Tissue: floral abscission zone

Published markers (5):
- PIN6 (Auxin efflux carrier family protein): PIN6; https://doi.org/10.1101/2022.07.14.500021
- AT1G68810 (basic helix-loop-helix (bHLH) DNA-binding superfamily protein): T5L1; https://doi.org/10.1101/2022.07.14.500021
- BHLH32 (basic helix-loop-helix 32): TMO5; https://doi.org/10.1101/2022.07.14.500021
- PXY (Leucine-rich repeat protein kinase family protein): PXY; https://doi.org/10.1101/2022.07.14.500021
- ACL5 (S-adenosyl-L-methionine-dependent methyltransferases superfamily protein): ACL5; https://doi.org/10.1101/2022.07.14.500021
